Pathway figure: Gradient Descent Optimization in Gene Regulatory Pathways.
Paper: Gradient Descent Optimization in Gene Regulatory Pathways. Mouli Das, et al. PLoS One. 2010;5(9):e12475. PMC2933224, F3

Caption: The optimal regulatory pathway is shown by bold black arrows and the extreme regulatory pathway is shown by white arrows.
